Organism: Acinetobacter baylyi (strain ATCC 33305 / BD413 / ADP1)

Sub-pathway: L-serine from 3-phospho-D-glycerate
Step 2 of 3: Phosphoserine aminotransferase, gene serC (ACIAD2647), UniProt Q6F961, EC 2.6.1.52
  O-phospho-L-serine + 2-oxoglutarate = 3-phosphooxypyruvate + L-glutamate [RHEA:14329]
  4-(phosphooxy)-L-threonine + 2-oxoglutarate = (R)-3-hydroxy-2-oxo-4-phosphooxybutanoate + L-glutamate [RHEA:16573]
  Cofactors: pyridoxal 5'-phosphate
  Location: Cytoplasm
  Function: Catalyzes the reversible conversion of 3-phosphohydroxypyruvate to phosphoserine and of 3-hydroxy-2-oxo-4-phosphonooxybutanoate to phosphohydroxythreonine.
  Evidence for the pathway: by sequence model

Pathway: L-serine biosynthesis (amino-acid biosynthesis) in Acinetobacter baylyi (strain ATCC 33305 / BD413 / ADP1).
